Endonuclease III-like protein 1 (gene NTHL1, UniProt Q2KID2, BMDBP00675)

Organism: Bos taurus
Type: enzyme
EC: 3.2.2.-, 4.2.99.18
General function: Replication, recombination and repair
Specific function: Has both an apurinic and/or apyrimidinic endonuclease activity and a DNA N-glycosylase activity. Incises damaged DNA at cytosines, thymines and guanines. Acts on a damaged strand, 5' from the damaged site. Required for the repair of both oxidative DNA damage and spontaneous mutagenic lesions

Associated metabolites
Sucrose; Iron